MNXR183205: reaction in the MetaNetX namespace

Reaction: UDP-N-acetyl-alpha-D-galactosamine + (GalNAc)1(GlcNAc)4(Man)3 = UDP + (GalNAc)2(GlcNAc)4(Man)3
Not balanced or not checked.

The same reaction in each source database:
- ModelSEED rxn39832: UDP-N-acetyl-D-galactosamine + (GalNAc)1(GlcNAc)4(Man)3 = UDP + (GalNAc)2(GlcNAc)4(Man)3
